Reaction: 1,2-Diacyl-sn-glycerol(14:0/20:5(5Z,8Z,11Z,14Z,17Z)) + Phosphatidylethanolamine (ditetradecanoyl, n-C14:0) = Triacylglycerol (14:0/20:5(5Z,8Z,11Z,14Z,17Z)/14:0) + 1-tetradecanoyl-sn-glycero-3-phosphoethanolamine
Not balanced or not checked.
Compounds:
- 1,2-Diacyl-sn-glycerol(14:0/20:5(5Z,8Z,11Z,14Z,17Z)) (MNXM1091508; biggM:12dgr140205n3)
- Phosphatidylethanolamine (ditetradecanoyl, n-C14:0) (MNXM733473; biggM:pe140), C33H66NO8P, charge 0, SMILES CCCCCCCCCCCCCC(=O)OCC(COP(=O)([O-])OCC[NH3+])OC(=O)CCCCCCCCCCCCC
- Triacylglycerol (14:0/20:5(5Z,8Z,11Z,14Z,17Z)/14:0) (MNXM1094162; biggM:tag140205n3140)
- 1-tetradecanoyl-sn-glycero-3-phosphoethanolamine (MNXM1369092; chebi:84299), C19H40NO7P, charge 0, SMILES CCCCCCCCCCCCCC(=O)OC[C@@H](O)COP(=O)([O-])OCC[NH3+]

The same reaction in each source database:
- BiGG: 1-Acyl-sn-glycero-3-phosphoethanolamine (n-C14:0) + Triacylglycerol (14:0/20:5(5Z,8Z,11Z,14Z,17Z)/14:0) = Phosphatidylethanolamine (ditetradecanoyl, n-C14:0) + 1,2-Diacyl-sn-glycerol(14:0/20:5(5Z,8Z,11Z,14Z,17Z))

Names: Phospholipid: diacylglycerol acyltransferase (14:0/20:5(5Z,8Z,11Z,14Z,17Z)/14:0)

Source identifiers: BiGG PLDAGAT_MYRS_EPA_MYRS_PE_9_c
MetaNetX MNXR161707
